Kinetic measurements of one enzymatic reaction
Homo sapiens: type 2 galactoside ?-(1,2)-fucosyltransferase (EC 2.4.1.344), FUT1 (P19526). Source: Molecular cloning, chromosomal assignment and tissue-specific expression of a murine alpha(1,2)fucosyltransferase expressed in thymic and epididymal epithelial cells (PMID 9355741).
  - forward direction; rate law Michaelis-Menten; recombinant; pH 6.5, 37 °C; concentration(GDP-L-fucose) 3e-06 M, Km(beta-D-Galactosyl-1,4-beta-D-glucosylceramide) 6.8e-05 M
Mus musculus: type 2 galactoside ?-(1,2)-fucosyltransferase (EC 2.4.1.344), Fut1 (O09160). Source: Molecular cloning, chromosomal assignment and tissue-specific expression of a murine alpha(1,2)fucosyltransferase expressed in thymic and epididymal epithelial cells (PMID 9355741).
  - forward direction; rate law Michaelis-Menten; recombinant; pH 6.5, 37 °C; concentration(GDP-L-fucose) 3e-06 M, Km(beta-D-Galactosyl-1,4-beta-D-glucosylceramide) 5.2e-05 M

Reaction: GDP-L-fucose + beta-D-Galactosyl-1,4-beta-D-glucosylceramide <-> GDP + alpha-L-Fucosyl-(1->2)-lactosylceramide (SABIO-RK)